valspodar
Mus musculus, Comparative Toxicogenomics Database, MeSH C070272

Valspodar results in decreased activity of protein:
- Abcb1a (PMID 10562306)

Interactions in context:
- valspodar results in increased susceptibility to [ABCB1A protein results in increased transport of Xanthenes] (PMID 20513441)
